5-octylphenol
Homo sapiens, Comparative Toxicogenomics Database, MeSH C113977

5-octylphenol binds to protein:
- ESR1, ESR2 (PMID 11518614)
